Activation and inhibition pathways for ILC2s
Group 2 Innate Lymphoid Cells in Airway Diseases. Atsushi Kato. Chest. 2019 Jul;156(1):141-149. PMC7118243, F2

Schematic of activation and inhibition pathways for ILC2s. IL-1 family cytokines, IL-25, and TNFSFs weakly induce IL-5 and IL-13 via activation of NF-κB and AP-1. Activation of NFAT by lipid mediators and NMU is required for induction of IL-4. IL-2 and IL-7 family cytokines and ICOS-L act as costimulators and potently enhance cytokine- and lipid mediator-mediated induction of IL-4, IL-5, and IL-13 via the activation of STAT5 in ILC2s. Although C3a, VIP, and CGRP activate ILC2s, at least in mice, their signaling pathways in ILC2s have not been elucidated. Testosterone and glucocorticoids suppress NF-κB-mediated induction of type 2 cytokines via activation of nuclear receptors, AR and GR, respectively. IFN- and IL-27-mediated inhibition of ILC2s occurs via the STAT1 pathway. The activation of cAMP and PKA is involved in ADRB2 agonist-, PGE2-, and PGI2-mediated inhibition. IL-10 and TGF-β also suppress functions of ILC2s. Furthermore, monoclonal antibodies and receptor antagonists against activation pathways of ILC2s are commercially available or in clinical trials. ADRB2 = β2-adrenergic receptor; AR = androgen receptor; cAMP = cyclic AMP; CRTH2 = chemoattractant receptor-homologous molecule expressed on Th2 cells; CysLT1R = cysteinyl leukotriene receptor 1; GITR-L = glucocorticoid-induced TNFR-related protein ligand; GR = glucocorticoid receptor; ICOS-L = inducible T-cell costimulatory ligand; IFN = interferon; IL-1RA = IL-1 receptor antagonist; IL-33R = IL-33 receptor; LTC4, LTD2 = leukotrienes C4 and D2; NF-κB = nuclear factor-κB; NFAT = nuclear factor of activated T cells; PGD2, PGE2, PGI2 = prostaglandins D2, E2, and I2; PKA = protein kinase A; STAT1, STAT5 = signal transducer and activator of transcription 1 and 5; TL1A = TNF-like cytokine 1A; TNFSF = TNF superfamily; TSLPR = thymic stromal lymphopoietin receptor. See legend for expansion of other abbreviations.

Automatic matches of the figure's words to Homo sapiens gene names (unchecked): TNF, IL25, NMU, VIP, ADRB2, AR, STAT1
